uncharacterized protein
KEGG ortholog K09983

[Genes in model organisms]
Pseudomonas aeruginosa PAO1: PA0055
